AP site removed from DNA (cpd25336) in ModelSEED biochemistry

MetaCyc CPD-8532

Formed in:
- AP-Site-Created <=> AP site removed from DNA (rxn17815, EC 3.1.21.2)
- AP site on DNA created by glycosylase in repair process <=> AP site removed from DNA (rxn26014, EC 3.1.21.2)